Aquayamycin
KEGG compound C12412

Properties:
Formula: C25H26O10
Exact mass: 486.1526
Mol weight: 486.47

Reactions:
Urdamycinone F <=> Aquayamycin + H2O (R06665)
Aquayamycin + dTDP-beta-L-rhodinose <=> 100-2 + dTDP (R06666)

Pathways:
Biosynthesis of type II polyketide products (map01057)
Biosynthesis of secondary metabolites (map01110)

Classification:
Lipids > PK  Polyketides > PK08 Angucyclines

Cross-references:
CAS: 26055-63-0
PubChem: 582802
ChEBI: 31230
KNApSAcK: C00018739
J-GLOBAL: J161.360J
